00270 - Cysteine and methionine metabolism in Parageobacillus thermoglucosidasius
Subsystem of Parageobacillus thermoglucosidasius NCIMB 11955 genome-scale model (BioModels BIOMD0000001084), a genome-scale metabolic model of Parageobacillus thermoglucosidasius. It holds 57 reactions and 53 genes.

reaction | equation | compartment | EC | gene rule | PMID
SERD_L: L-serine ammonia-lyase | L-Serine → Ammonium + Pyruvate | cytosol | 4.3.1.17 | RTMO03186 or RTMO00786 or RTMO03180 or RTMO03181 or RTMO02095 or RTMO05351 | -
LDH_L: (S)-Lactate:NAD+ oxidoreductase | (S)-Lactate + NAD+ ⇌ Pyruvate + NADH + H+ | cytosol | 1.1.1.27 | RTMO04782 or RTMO04783 | -
MDH: (S)-malate:NAD+ oxidoreductase | (S)-Malate + NAD+ ⇌ Oxaloacetate + NADH + H+ | cytosol | 1.1.1.37, 1.1.1.299 | RTMO02227 | -
ASPTA: L-Aspartate:2-oxoglutarate aminotransferase | 2-Oxoglutarate + L-Aspartate ⇌ L-Glutamate + Oxaloacetate | cytosol | 2.6.1.1 | RTMO03310 or RTMO04309 | -
PHETA1: L-Phenylalanine:2-oxoglutarate aminotransferase | L-Phenylalanine + 2-Oxoglutarate ⇌ Phenylpyruvate + L-Glutamate | cytosol | 2.6.1.57, 2.6.1.5, 2.6.1.9, 2.6.1.1 | RTMO00246 or RTMO03134 or RTMO04309 or RTMO03795 or RTMO00859 or RTMO03310 | -
TYRTA: L-tyrosine:2-oxoglutarate aminotransferase | L-Glutamate + 3-(4-Hydroxyphenyl)pyruvate ⇌ 2-Oxoglutarate + L-Tyrosine | cytosol | 2.6.1.5, 2.6.1.57 | RTMO00246 or RTMO04309 or RTMO03795 or RTMO00859 or RTMO03134 or RTMO03310 | -
CYSAT: L-Cysteine:2-oxoglutarate aminotransferase | 2-Oxoglutarate + H+ + L-Cysteine → Mercaptopyruvate + L-Glutamate | cytosol | 2.6.1.3 | RTMO03310 or RTMO04309 | -
VALTA: L-Valine:2-oxoglutarate aminotransferase | 3-Methyl-2-oxobutanoic + L-Glutamate ⇌ L-Valine + 2-Oxoglutarate | cytosol | 2.6.1.42 | RTMO02713 | -
ILETA: L-Isoleucine:2-oxoglutarate aminotransferase | L-Glutamate + (S)-3-Methyl-2-oxopentanoic ⇌ 2-Oxoglutarate + L-Isoleucine | cytosol | 2.6.1.42 | RTMO02713 | -
PSERT: 3-Phosphoserine:2-oxoglutarate aminotransferase | L-Glutamate + 3-Phosphonooxypyruvate → 2-Oxoglutarate + phosphoserine | cytosol | 2.6.1.52 | RTMO04186 | -
ARAT: aromatic-amino-acid transaminase | L-Glutamate + 4-Methylthio-2-oxobutanoic → 2-Oxoglutarate + L-Methionine | cytosol | 2.6.1.57 | RTMO00246 or RTMO00859 or RTMO03134 | -
METAT: ATP:L-methionine S-adenosyltransferase | H2O + ATP + L-Methionine → Pyrophosphate + S-Adenosyl-L-methionine + Orthophosphate | cytosol | 2.5.1.6 | RTMO05052 | -
ADMDC: S-adenosyl-L-methionine carboxy-lyase [(5-deoxy-5-adenosyl)(3-aminopropyl)methylsulfonium-forming] | S-Adenosyl-L-methionine + H+ → CO2 + S-Adenosylmethioninamine | cytosol | 4.1.1.50 | RTMO05019 | -
SPMS: S-adenosylmethioninamine:putrescine 3-aminopropyltransferase | Putrescine + S-Adenosylmethioninamine → 5'-Methylthioadenosine + Spermidine + H+ | cytosol | 2.5.1.16 | RTMO02500 or RTMO00998 | -
MTAN: methylthioadenosine methylthioribohydrolase | H2O + 5'-Methylthioadenosine → Adenine + 5-Methylthio-D-ribose | cytosol | 3.2.2.9, 3.2.2.16 | RTMO02286 | -
MTRK: ATP:S5-methyl-5-thio-D-ribose 1-phosphotransferase | ATP + 5-Methylthio-D-ribose → H+ + ADP + S-Methyl-5-thio-D-ribose | cytosol | 2.7.1.100 | RTMO03957 | -
MTRI: 5-Methylthio-5-deoxy-D-ribose-1-phosphate ketol-isomerase | S-Methyl-5-thio-D-ribose → S-Methyl-5-thio-D-ribulose-1-phosphate | cytosol | 5.3.1.23 | RTMO02723 | -
MDRPD: S-methyl-5-thio-D-ribulose-1-phosphate hydro-lyase | H+ + S-Methyl-5-thio-D-ribulose-1-phosphate → H2O + 2,3-Diketo-5-methylthiopentyl-1-phosphate | cytosol | 4.2.1.109 | RTMO02723 | -
23DK5MPPISO: 2,3-diketo-5-methylthiopentyl-1-phosphate keto---enol-isomerase | H+ + 2,3-Diketo-5-methylthiopentyl-1-phosphate → 2-Hydroxy-3-keto-5-methylthiopentenyl-1-phosphate | cytosol | 5.3.2.5 | RTMO02723 | -
2OH3K5MPPISO: 2-hydroxy-5-(methylthio)-3-oxopent-1-enyl phosphate phosphohydrolase | 2-Hydroxy-3-keto-5-methylthiopentenyl-1-phosphate + H2O → 1,2-Dihydroxy-5-(methylthio)pent-1-en-3-one + 2 H+ + Orthophosphate | cytosol | 3.1.3.87 | RTMO01876 | -
ACDO: 1,2-dihydroxy-5-(methylthio)pent-1-en-3-one:oxygen oxidoreductase (formate-forming) | 1,2-Dihydroxy-5-(methylthio)pent-1-en-3-one + Oxygen → Formate + 4-Methylthio-2-oxobutanoic + 2 H+ | cytosol | 1.13.11.54 | RTMO01876 | -
ASAPT: S-adenosylmethioninamine:spermidine 3-aminopropyltransferase | Spermidine + S-Adenosylmethioninamine → 5'-Methylthioadenosine + Spermine + H+ | cytosol | 2.5.1.22 | RTMO02500 or RTMO00998 | -
HCYSMT: S-Adenosyl-L-methionine:L-homocysteine S-methyltransferase | L-Homocysteine + S-Adenosyl-L-methionine → S-Adenosyl-L-homocysteine + L-Methionine + H+ | cytosol | 2.1.1.10, 2.1.1.- | RTMO00874 | -
AHCYSNS: S-Adenosyl-L-homocysteine homocysteinylribohydrolase | H2O + S-Adenosyl-L-homocysteine → Adenine + S-Ribosyl-L-homocysteine | cytosol | 3.2.2.9 | RTMO02286 | -
RHCCE: S-(5-deoxy-D-ribos-5-yl)-L-homocysteine homocysteine-lyase [(4S)-4,5-dihydroxypentan-2,3-dione-forming] | S-Ribosyl-L-homocysteine → (4S)-4,5-Dihydroxypentan-2,3-dione + L-Homocysteine | cytosol | 4.4.1.21 | RTMO03304 | -
METS: 5-Methyltetrahydrofolate:L-homocysteine S-methyltransferase | L-Homocysteine + 5-Methyltetrahydrofolate → L-Methionine + Tetrahydrofolate | cytosol | 2.1.1.13 | RTMO02784 or RTMO02786 | -
METGL: L-methionine methanethiol-lyase (deaminating | H2O + L-Methionine → Methanethiol + Ammonium + 2-Oxobutanoate | cytosol | 4.4.1.11 | RTMO01990 or RTMO03255 | -
AHSERL: O-Acetyl-L-homoserine acetate-lyase (adding methanethiol) | O-Acetylhomoserine + Methanethiol → Acetate + L-Methionine + H+ | cytosol | 2.5.1.49 | RTMO00444 or RTMO03881 or RTMO02459 | -
AHHST: O-acetyl-L-homoserine acetate-lyase (adding hydrogen sulfide) | O-Acetylhomoserine + Hydrogen ⇌ L-Homocysteine + Acetate + H+ | cytosol | 2.5.1.49 | RTMO00444 or RTMO02459 or RTMO03881 | -
AHSL: O-Acetyl-L-homoserine succinate-lyase (adding cysteine) | O-Acetylhomoserine + L-Cysteine ⇌ L-Cystathionine + Acetate + H+ | cytosol | 2.5.1.48 | RTMO03881 | -
CYSTGL: L-cystathionine cysteine-lyase (deaminating | H2O + L-Cystathionine → Ammonium + L-Cysteine + 2-Oxobutanoate | cytosol | 4.4.1.1 | RTMO04263 | -
CYSDS: L-Cysteine hydrogen-sulfide-lyase (deaminating | H2O + L-Cysteine → Ammonium + Pyruvate + Hydrogen | cytosol | 4.4.1.28, 4.4.1.8, 4.4.1.1 | RTMO03882 or RTMO04263 | -
CYSS: O3-acetyl-L-serine:hydrogen-sulfide 2-amino-2-carboxyethyltransferase | Hydrogen + O-Acetyl-L-serine → Acetate + H+ + L-Cysteine | cytosol | 2.5.1.47, 2.5.1.65 | RTMO02459 or RTMO02285 or RTMO00444 or RTMO02967 or RTMO01843 | -
CYSTL: L-cystathionine L-homocysteine-lyase (deaminating | H2O + L-Cystathionine → Ammonium + L-Homocysteine + Pyruvate | cytosol | 4.4.1.8 | RTMO03882 or RTMO04263 | -
MHPGLUT: 5-Methyltetrahydropteroyltri-L-glutamate:L-homocysteine S-methyltransferase | 5-Methyltetrahydropteroyltri-L-glutamate + L-Homocysteine → Tetrahydropteroyltri-L-glutamate + L-Methionine | cytosol | 2.1.1.14 | RTMO12345 | -
ACSERT: O3-acetyl-L-serine:L-homocysteine S-(2-amino-2-carboxyethyl)transferase | L-Homocysteine + O-Acetyl-L-serine → L-Cystathionine + Acetate + H+ | cytosol | 2.5.1.134 | RTMO12345 | - Closed in the default model.
MERCPPYROR: 3-Mercaptolactate:NAD+ oxidoreductase | Mercaptopyruvate + NADH + H+ → 3-Mercaptolactate + NAD+ | cytosol | 1.1.1.27 | RTMO04783 or RTMO04782 | -
MERCPPYRST: 3-Mercaptopyruvate:cyanide sulfurtransferase | Mercaptopyruvate + Sulfite → Pyruvate + Thiosulfate + 3 H+ | cytosol | 2.8.1.2 | RTMO12345 | -
ASPO1: L-Aspartic acid:oxygen oxidoreductase (deaminating) | H2O + L-Aspartate + Oxygen → Ammonium + H2O2 + Oxaloacetate | cytosol | 1.4.3.2, 1.4.3.16 | RTMO03769 | -
ASPK: ATP:L-aspartate 4-phosphotransferase | ATP + L-Aspartate + H+ ⇌ 4-Phospho-L-aspartate + ADP | cytosol | 2.7.2.4 | RTMO04172 or RTMO04980 or RTMO04534 | -
ASAD: L-Aspartate-4-semialdehyde:NADP+ oxidoreductase (phosphorylating) | NADPH + 4-Phospho-L-aspartate ⇌ L-Aspartate + NADP+ + Orthophosphate | cytosol | 1.2.1.11 | RTMO04535 | -
HSDy: L-homoserine:NADP+ oxidoreductase | L-Aspartate + NADPH + H+ ⇌ L-Homoserine + NADP+ | cytosol | 1.1.1.3 | RTMO03095 | -
HSST: Succinyl-CoA:L-homoserine O-succinyltransferase | Succinyl-CoA + L-Homoserine → CoA + O-Succinyl-L-homoserine | cytosol | 2.3.1.46 | RTMO02131 | -
SHSL4h: O-Succinyl-L-homoserine succinate-lyase (deaminating | H2O + O-Succinyl-L-homoserine → Ammonium + Succinate + H+ + 2-Oxobutanoate | cytosol | 2.5.1.48 | RTMO03881 | - Closed in the default model.
SUCHMSSELCYSL: O-succinyl-L-homoserine succinate-lyase (adding selenocysteine) | L-Selenocysteine + O-Succinyl-L-homoserine → L-Selenocystathionine + Succinate + H+ | cytosol | 2.5.1.48 | RTMO03881 | -
SELCYSTGL: Selenocystathionine Lysteine-lyase (deaminating) | H2O + L-Selenocystathionine → L-Selenocysteine + Ammonium + 2-Oxobutanoate | cytosol | 4.4.1.1 | RTMO04263 | -
PHSERT: O-phosphorylhomoserine phosphate-lyase (adding selenocysteine) | L-Selenocysteine + O-Phospho-L-homoserine → L-Selenocystathionine + H+ + Orthophosphate | cytosol | 2.5.1.48 | RTMO03881 | -
ACHMSSELCYSL: O-Acetylhomoserine succinate-lyase (adding cysteine) | O-Acetylhomoserine + L-Selenocysteine → L-Selenocystathionine + Acetate + H+ | cytosol | 2.5.1.48 | RTMO03881 | -
HSERTA: homoserine O-acetyltransferase | L-Homoserine + Acetyl-CoA → O-Acetylhomoserine + CoA | cytosol | 2.3.1.31 | RTMO06186 | -
SERAT: acetyl-CoA:L-serine O-acetyltransferase | Acetyl-CoA + L-Serine ⇌ CoA + O-Acetyl-L-serine | cytosol | 2.3.1.30 | RTMO04866 | -
ACSERL: O3-Acetyl-L-serine acetate-lyase (adding hydrogen sulfide) | Hydrogen selenide + O-Acetyl-L-serine → L-Selenocysteine + Acetate + H+ | cytosol | 2.5.1.47 | RTMO01843 or RTMO02967 or RTMO00444 or RTMO02459 or RTMO02285 | -
SERHL: L-serine hydro-lyase | L-Serine → H2O + Dehydroalanine | cytosol | 4.3.1.17 | RTMO03180 or RTMO03181 | -
2AMACHYD: 2-Aminoacrylate aminohydrolase | H2O + Dehydroalanine → Ammonium + Pyruvate | cytosol | 4.3.1.17 | RTMO03180 or RTMO03181 | -
2HBO: 2-Hydroxybutyrate:NAD+ oxidoreductase | 2-Hydroxybutanoic acid + NAD+ → NADH + 2 H+ + 2-Oxobutanoate | cytosol | 1.1.1.27 | RTMO04783 or RTMO04782 | -
PGCD: 3-Phospho-D-glycerate:NAD+ 2-oxidoreductase | 3-Phospho-D-glycerate + NAD+ → NADH + H+ + 3-Phosphonooxypyruvate | cytosol | 1.1.1.95 | RTMO00769 or RTMO01865 or RTMO01320 or RTMO00568 | -
SELHCYSMT: 5-methyltetrahydropteroyltri-L-glutamate:L-selenohomocysteine Se-methyltransferase | Selenohomocysteine + 5-Methyltetrahydropteroyltri-L-glutamate → L-Selenomethionine + Tetrahydropteroyltri-L-glutamate | cytosol | 2.1.1.14 | RTMO02786 or RTMO02784 | -
SELMELY: Selenomethionine methanethiol-lyase (deaminating) | H2O + L-Selenomethionine → Methaneselenol + Ammonium + 2-Oxobutanoate | cytosol | 4.4.1.1, 4.4.1.11 | RTMO01990 or RTMO04263 or RTMO03255 | -

Genes: RTMO05052, RTMO05019, RTMO02286, RTMO03186, RTMO00786, RTMO03180, RTMO03181, RTMO02095, RTMO05351, RTMO02227, RTMO03310, RTMO04309, RTMO03769, RTMO04172, RTMO04980, RTMO04534, RTMO04866, RTMO00874, RTMO00444, RTMO03881, RTMO02459, RTMO01990, RTMO03255, RTMO00246, RTMO03134, RTMO03795, RTMO00859, RTMO04782, RTMO04783, RTMO03882, RTMO04263, RTMO02285, RTMO02967, RTMO01843, RTMO02784, RTMO02786, RTMO02713, RTMO03304, RTMO00769, RTMO01865, RTMO01320, RTMO00568, RTMO03095, RTMO02131, RTMO02500, RTMO00998, RTMO04535, RTMO12345, RTMO03957, RTMO04186, RTMO02723, RTMO01876, RTMO06186